Organism: Escherichia coli K-12 MG1655
Source: ECMDB

Proteins:
(3R)-hydroxymyristoyl-[acyl-carrier-protein] dehydratase (fabZ, b0180, P0A6Q6); 3-oxoacyl-[acyl-carrier-protein] reductase (fabG, b1093, P0AEK2); 3-oxoacyl-[acyl-carrier-protein] synthase 1 (fabB, b2323, P0A953); 3-oxoacyl-[acyl-carrier-protein] synthase 2 (fabF, b1095, P0AAI5); 8-amino-7-oxononanoate synthase (bioF, b0776, P12998); Adenosylmethionine-8-amino-7-oxononanoate aminotransferase (bioA, b0774, P12995); Bifunctional protein BirA (birA, b3973, P06709); Biotin sulfoxide reductase (bisC, b3551, P20099); Biotin synthase (bioB, b0775, P12996); Biotin synthesis protein BioC (bioC, b0777, P12999); Carboxylesterase BioH (bioH, b3412, P13001); Dethiobiotin synthetase (bioD, b0778, P13000); Enoyl-[acyl-carrier-protein] reductase [NADH] (fabI, b1288, P0AEK4); Putative dethiobiotin synthetase (ynfK, b1593, P0A6E9)

Metabolites:
(3R)-3-Hydroxyacyl-[acyl-carrier protein]; 3-Oxoacyl-[acyl-carrier protein]; 5'-Deoxyadenosine; 7,8-Diaminononanoate; 8-Amino-7-oxononanoate; ADP; Adenosine monophosphate; Adenosine triphosphate; Biotin; Biotinyl-5'-AMP; Carbon dioxide; Carboxylate; Dethiobiotin; Hydrogen ion; L-Alanine; L-Lysine; L-Methionine; Methanol; NADP; NADPH; Phosphate; Pimeloyl-[acyl-carrier protein]; Pyrophosphate; S-Adenosyl-4-methylthio-2-oxobutanoate; S-Adenosylhomocysteine; S-Adenosylmethionine; Water; a sulfurated [sulfur carrier]

Reactions of these enzymes among the pathway's metabolites:
1. 7,8-Diaminononanoate + Adenosine triphosphate + Carbon dioxide => Dethiobiotin + Adenosine diphosphate + Phosphate + ADP; enzyme: Dethiobiotin synthetase (bioD)
2. Dethiobiotin + 2 S-Adenosylmethionine + 2 Hydrogen Ion + a sulfurated [sulfur carrier] => Biotin + 2 L-Methionine + 2 5'-Deoxyadenosine; enzyme: Biotin synthase (bioB)
3. 7,8-Diaminononanoate + Adenosine triphosphate + Carbon dioxide => Dethiobiotin + Adenosine diphosphate + Phosphate; enzyme: Dethiobiotin synthetase (bioD)

Pathway: Biotin metabolism (PW000762, ec00780)